Model of σB activation
Mutational Analysis of RsbT, an Activator of the Bacillus subtilis Stress Response Transcription Factor, σB. Robyn L. Woodbury, et al. J Bacteriol. 2004 May;186(9):2789-2797. PMC387813, F1

Model of σB activation. σB is held inactive in unstressed B. subtilis as a complex with an anti-σB protein, RsbW (W). σB is freed from RsbW when a release factor, RsbV (V), binds to RsbW. In unstressed B. subtilis, RsbV is inactive due to an RsbW-catalyzed phosphorylation (V-P). Physical stress activates an RsbV-P phosphatase, RsbU (U), which reactivates RsbV. RsbT (T) is the RsbU activator. RsbT is normally bound to a negative regulator RsbS (S), which inhibits its activity. RsbR and a family of related proteins (“R”) also bind to RsbS and RsbT and are believed to facilitate their interactions. Upon exposure to stress, RsbT phosphorylates and inactivates RsbS then activates the RsbU phosphatase. A ribosome-mediated process and Obg, a ribosome-associated GTPase that can bind to RsbT, play essential, but unknown roles in the activation of RsbT. RsbS-P is dephosphorylated and reactivated by a phosphatase RsbX (X) that is encoded by one of the genes downstream of the sigB operon's σB-dependent promoter. RsbX levels become elevated when σB is active, which may facilitate a return of RsbT to an inactive complex with RsbS. Energy depletion activates a separate pathway in which a novel RsbV-P phosphatase (P) and an associated protein (Q) are triggered, by unknown means, to reactivate RsbV. The model is based on references (, , , , , , , -, ).
